estradiol valerate-dienogest
Homo sapiens, Comparative Toxicogenomics Database, MeSH C454300

Interactions in context:
- [Ethinyl Estradiol co-treated with estradiol valerate-dienogest] results in increased expression of F2 protein (PMID 15288212)
- [Ethinyl Estradiol co-treated with estradiol valerate-dienogest] results in increased expression of F7 protein (PMID 15288212)
- [Ethinyl Estradiol co-treated with estradiol valerate-dienogest] results in increased expression of [FGA protein binds to FGB protein binds to FGG protein] (PMID 15288212)
- [Ethinyl Estradiol co-treated with estradiol valerate-dienogest] results in decreased expression of PLAT protein (PMID 15288212)
- [Ethinyl Estradiol co-treated with estradiol valerate-dienogest] results in increased activity of PROC protein (PMID 15288212)
- [Ethinyl Estradiol co-treated with estradiol valerate-dienogest] results in decreased expression of PROS1 protein (PMID 15288212)
- [Ethinyl Estradiol co-treated with estradiol valerate-dienogest] results in decreased activity of SERPINC1 protein (PMID 15288212)
- [Ethinyl Estradiol co-treated with estradiol valerate-dienogest] results in decreased expression of SERPINE1 protein (PMID 15288212)
